Reactions and enzymes of one metabolic pathway
- trimethylamine-oxide aldolase (EC 4.1.2.32): trimethylamine N-oxide = dimethylamine + formaldehyde
   note: natural substrates
   ids: KEGG R02512; MetaCyc TRIMETHYLAMINE-OXIDE-ALDOLASE-RXN; BRENDA BR363
- trimethylamine monooxygenase (EC 1.14.13.148) [Homo sapiens FMO1, FMO3; Mus musculus Fmo1, Fmo3]; flavin-containing monooxygenase (EC 1.14.13.8) [Homo sapiens FMO1, FMO3, FMO5; Mus musculus Fmo1, Fmo3, Fmo5]: N,N,N-trimethylamine + NADPH + H+ + O2 = N,N,N-trimethylamine N-oxide + NADP+ + H2O
   note: natural substrates
   ids: KEGG R05623; MetaCyc RXN-12900; SABIO-RK 12494; BRENDA BR49983
- dimethylamine monooxygenase (EC 1.14.13.238): dimethylamine + NADPH + H+ + O2 = methylamine + formaldehyde + NADP+ + H2O
   note: natural substrates
   ids: MetaCyc RXN-12901; BRENDA BR52140
Gene names in square brackets are Swiss-Prot proteins with that EC number.

Pathway: trimethylamine degradation (MetaCyc pathway; reactions matched in BKMS-react)